Gstcd mouse PMID:31513609
GO-CAM causal activity model. Organism: Mus musculus.
Gene products: Gstcd

Steps, upstream to downstream:
1. activity of Gstcd [PMID 31513609]
   is causally upstream of or within respiratory system development [PMID 31513609]

2. activity of Gstcd [PMID 31513609]
   is causally upstream of or within step 3 (response to lipopolysaccharide) [PMID 31513609]

3. response to lipopolysaccharide
   occurs in: lung [PMID 31513609]

4. activity of Gstcd [PMID 31513609]
   is causally upstream of or within step 5 (tumor necrosis factor production) [PMID 31513609]

5. tumor necrosis factor production
   occurs in: lung [PMID 31513609]